Unassigned in Shigella flexneri 2a str. 2457T
Subsystem of iS_1188, a genome-scale metabolic model of Shigella flexneri 2a str. 2457T. It holds 24 reactions and 30 genes.

- Trans-Aconitate + S-Adenosyl-L-methionine → E-3-carboxy-2-pentenedioate 6-methyl ester + S-Adenosyl-L-homocysteine in the cytosol. Trans-aconitate methyltransferase (EC 2.1.1.144), encoded by S1702. Rhea 14971, 14970; KEGG R05763; MetaNetX MNXR95383.
- Applipoprotein + Phosphatidylethanolamine (dihexadecanoyl, n-C16:0) → 2-Acyl-sn-glycero-3-phosphoethanolamine (n-C16:0) + Lipoprotein in the periplasm. Apolipoprotein N-acyltransferase (phosphatidylethanolamine, periplasm), encoded by lnt [S0647] and lpp [S1839]. MetaNetX MNXR95782.
- Applipoprotein + Phosphatidylglycerol (dihexadecanoyl, n-C16:0) → 2-Acyl-sn-glycero-3-phosphoglycerol (n-C16:0) + Lipoprotein in the periplasm. Apolipoprotein N-acyltransferase (phosphatidylglycerol, periplasm), encoded by lnt [S0647] and lpp [S1839]. MetaNetX MNXR95784.
- 2 Hydrogen peroxide → 2 H2O + O2 in the cytosol. Catalase (EC 1.11.1.21, 1.11.1.6), encoded by katE [S1613] or katG [S3727]. Rhea 20309, 20310; KEGG R00009; MetaNetX MNXR96455. Closed in the default model.
- ATP + CO2 + Ammonium ⇌ ADP + Carbamoyl phosphate + 2 H+ in the cytosol. Carbamate kinase (EC 2.7.2.2), encoded by arcC [S0460]. Rhea 10154, 10152; KEGG R00150; MetaNetX MNXR96482.
- Protein disulfide isomerase II (oxidized) + 2 Reduced glutathione → Protein disulfide isomerase II (reduced) + Oxidized glutathione in the periplasm. DsbC:glutathione thiotransferase, encoded by dsbC [S3078]. MetaNetX MNXR97793.
- Periplasmic protein disulfide isomerase I (reduced) [periplasm] + Ubiquinone-8 [cytosol] → Periplasmic protein disulfide isomerase I (oxidized) [periplasm] + Ubiquinol-8 [cytosol]. DsbA protein reoxidation reaction (aerobic), encoded by dsbA [S3816] and dsbB [S1262]. MetaNetX MNXR97791.
- Periplasmic protein disulfide isomerase I (reduced) [periplasm] + Menaquinone 8 [cytosol] → Periplasmic protein disulfide isomerase I (oxidized) [periplasm] + Menaquinol 8 [cytosol]. DsbA protein reoxidation reaction (anaerobic), encoded by dsbA [S3816] and dsbB [S1262]. MetaNetX MNXR97792.
- Fused thiol:disulfide interchange protein (oxidized) + Reduced thioredoxin → Fused thiol:disulfide interchange protein (reduced) + Oxidized thioredoxin in the cytosol. DsbD reductase, encoded by (dsbD [S4557] and trxC [S2817]) or (dsbD [S4557] and trxA [S3905]). MetaNetX MNXR97794.
- Periplasmic disulfide isomerase/thiol-disulphide oxidase (oxidized) + 2 Reduced glutathione → Periplasmic disulfide isomerase/thiol-disulphide oxidase (reduced) + Oxidized glutathione in the periplasm. DsbG:glutathione thiotransferase, encoded by dsbG [S0528]. MetaNetX MNXR97795.
- Hydrogen cyanide + Thiosulfate → H+ + Sulfite + Thiocyanate in the cytosol. Cyanide sulfurtransferase (EC 2.8.1.1), encoded by glpE [S4317]. Rhea 16883, 16884; KEGG R01931; MetaNetX MNXR138187.
- 2 Flavodoxin semi oxidized + NADPH → 2 Flavodoxin reduced + H+ + NADP+ in the cytosol. Flavodoxin reductase (NADPH), encoded by (fldA [S0620] and fpr [S3745]) or (fldB [S3080] and fpr [S3745]). MetaNetX MNXR99599.
- 2 Reduced glutathione + Hydrogen peroxide → Oxidized glutathione + 2 H2O in the cytosol. Glutathione peridoxase (EC 1.11.1.9), encoded by btuE [S1638]. Rhea 16833, 16836; KEGG R00274; MetaNetX MNXR100446.
- CO2 + H2O ⇌ H+ + Bicarbonate in the cytosol. HCO3 equilibration reaction (EC 4.2.1.1), encoded by yadF [S0125]. Rhea 10749, 10748; KEGG R10092, R00132; MetaNetX MNXR100482.
- Glutaredoxin (oxidized) + 2 Reduced glutathione → Glutaredoxin (reduced) + Oxidized glutathione in the cytosol. Glutaredoxin reductase (EC 1.8.4.2), encoded by grxB [S1148] or grxC [S4119] or ydhD [S1814] or grxA [S0845]. MetaNetX MNXR100431.
- Oxalureate + Phosphate → Carbamoyl phosphate + Oxamate in the cytosol. Oxamate transcarbamoylase (EC 2.1.3.5), no gene assigned. Rhea 22986, 22985; KEGG R02937; MetaNetX MNXR102236.
- H2O + Phosphonate → Hydrogen + Phosphate in the periplasm. Phosphonate hydrogenase (periplasm), encoded by phoA [S0252]. Rhea 29453, 29454; MetaNetX MNXR103149.
- ATP + H2O + Selenide → AMP + Phosphate + Selenophosphate in the cytosol. Selenophosphate synthase (EC 2.7.9.3), encoded by selD [S1574]. Rhea 18740, 18739; KEGG R03595; MetaNetX MNXR104322.
- 2 H+ + 2 Superoxide anion → Hydrogen peroxide + O2 in the cytosol. Superoxide dismutase (EC 1.15.1.1), encoded by sodA [S3763] or sodB [S1816]. Rhea 20696, 20699; KEGG R00275; MetaNetX MNXR104498. Closed in the default model.
- 2 H+ + 2 Superoxide anion → Hydrogen peroxide + O2 in the periplasm. Superoxide dismutase (EC 1.15.1.1), encoded by sodC [S1805]. Rhea 20696, 20699; KEGG R00275; MetaNetX MNXR104498. Closed in the default model.
- Hydrogen peroxide + Reduced thioredoxin → 2 H2O + Oxidized thioredoxin in the cytosol. Hydrogen peroxide reductase (thioredoxin) (EC 1.11.1.15, 1.11.1.16), encoded by (bcp [S2673] and trxA [S3905]) or (bcp [S2673] and trxC [S2817]) or btuE [S1638]. MetaNetX MNXR104815.
- 2 H2O + O2 + Urate → Allantoin + CO2 + Hydrogen peroxide in the cytosol. Uricase (EC 1.7.3.3), no gene assigned. Rhea 30654, 30652; MetaNetX MNXR105159.
- Trans-Aconitate ⇌ Cis-Aconitate in the cytosol. Aconitate isomerase (spontaneous) (EC 5.3.3.7), encoded by thrL [S0001]. Rhea 17266, 17268; KEGG R02244; MetaNetX MNXR95382.
- Flavodoxin (oxidized) - obsolete + H+ + NADPH → Flavodoxin (reduced) - obsolete + NADP+ in the cytosol. Flavodoxin reductase (NADPH) (EC 1.19.1.1), encoded by (fldA [S0620] and fpr [S3745]) or (fldB [S3080] and fpr [S3745]). KEGG R11485; MetaNetX MNXR99598.